Proposed model for oncogenic Ras-induced suppression of erythropoiesis
BCR-ABL but Not JAK2 V617F Inhibits Erythropoiesis through the Ras Signal by Inducing p21CIP1/WAF1. Masahiro Tokunaga, et al. J Biol Chem. 2010 Oct 8;285(41):31774-31782. PMC2951249, F7

A proposed model for oncogenic Ras-induced suppression of erythropoiesis. Oncogenic Ras simultaneously activates several downstream molecules including Raf, PI3-K, and p38 MAPK. The Raf/MEK/ERK pathway mainly transduces proliferation and survival signals, while the remaining pathways commonly induce growth arrest (senescence) through cell cycle regulatory molecules such as p16INK4a, p19ARF, p21CIP1/WAF1, and p53. So, oncogenic Ras is supposed to induce proliferation or senescence dependently on the balance between these two signals. In this study, we found that GATA-1 inhibits mitogenic signal from Ras through its interaction with MEK1 in erythroid cells, which resulted in their growth inhibition due to the dominance of senescence-inducing signals. In addition, we found that p21CIP1/WAF1 is a crucial regulator of oncogenic Ras-induced senescence of erythroid cells.
